A drug group

## Class
* Neuropsychiatric agent
* DG02030  Anesthetics
* DG01675  Local anesthetic
* DG01673  Amide type local anesthetic
* Metabolizing enzyme substrate
* DG01633  CYP3A/CYP3A4 substrate
* DG02913  CYP3A4 substrate
* Unclassified
* DG03391  Anilide type local anesthetic

This drug group is Bupivacaine.
KEGG drug group DG00801

## Members
* D07552  Bupivacaine (USAN/INN)  <US>
* D01450  Bupivacaine hydrochloride (USP); Bupivacaine hydrochloride hydrate (JP19)  <JP/US>

## Comment
* ATC code: N01BB01
